Relations of Homo sapiens INPP5A in HumanCyc, through Pathway Commons
These relations were computed from reaction records, so a cited paper may support only one of the underlying steps.

INPP5A catalyses a step that precedes the step catalysed by INPP4A [PMID 8132601, 8383126]; INPP4B [PMID 8383126, 9295334].